Automatic matches of the figure's words to Homo sapiens gene names (unchecked): ALAD, UROS, CPOX, PPOX, UROD, POR

Caption: GLTX, glutamyl-tRNA synthetase; HEMA, glutamyl-tRNA reductase; GSA, Glutamate-1-semialdehyde aminotransferase; ALAD, delta-aminolevulinic acid dehydratase; PBGD, porphobilinogen deaminase; UROS, uroporphyrinogen III synthase; UROD, uroporphyrinogen III decarboxylase; CPOX, coproporphyrinogen III oxidase; PPOX, protoporphyrinogen oxidase; CHLD, magnesium-chelatase D subunit; CHLH, magnesium-chelatase H subunit; CHLI, magnesium-chelatase I subunit; CHLM, Mg-proto IX methyltransferase; CRD1, magnesium-protoporphyrin IX monomethylester [oxidative] cyclase; POR, protochlorophyllide oxidoreductase; DVR, divinyl-protochlorophyllide reductase; CHLG, chlorophyll synthase; CAO, chlorophyllide a oxygenase; COR, chlorophyllase; FC, ferrochelatase; HO, hemeoxygenase; HY2,phytochromobilin synthase.
Paper: Comparative transcriptome analysis of grapevine in response to copper stress. Xiangpeng Leng, et al. Sci Rep. 2015;5:17749. PMC4682189, F2
Pathway figure: Comparative transcriptome analysis of grapevine in response to copper stress
